Regulon: PdxQ2 regulon
Organism: Sphingomonas wittichii RW1
Source: RegPrecise 3
Regulator type: Transcription factor
Size: 5 genes in 2 operons
Method: comparative genomics reconstruction; positions are relative to the first gene's start codon
Biological process: Pyridoxine/pyridoxal homeostasis; Metabolite transport
Effector: Pyridoxal-5-phosphate
Regulator family: GntR/MocR
Regulator locus tag: Swit_4755
Regulog: PdxQ2 - Sphingomonadales

Regulated operons:
Operon pdxQ2-pdxH-ELI_13440-phzF
  Site: CATATTGTCAC-(1)-GTGACATTAAA at -31 (score 8.5)
  pdxQ2 (Swit_4755): Transcriptional regulator, GntR/MocR family
  pdxH (Swit_4754): Pyridoxamine 5'-phosphate oxidase (EC 1.4.3.5)
  ELI_13440 (Swit_4753): Cobalt-zinc-cadmium resistance protein
  phzF (Swit_4752): Phenazine biosynthesis protein PhzF
Operon PF01810
  Site: TTTAATGTCAC-(1)-GTGACAATATG at -285 (score 8.5)
  PF01810 (Swit_4757): Transporter, LysE family
